btr01 (ZFIN:ZDB-GENE-090511-2)
Organism: Danio rerio
Type: Gene Ontology causal activity model

Annotated activities:
- btr01 acts causally upstream of or within response to hypoxia [PMID 25840431]